# C5b6 complement complex
Organism: Homo sapiens
Complex Portal accession: CPX-677
Also called: C5bC6 complex; C5b-6 complex; C5b-C6 complex
Assembly: Heterotrimer

Involved in the complement system. The complement system is a part of the innate immune system that enhances (complements) the ability of antibodies and phagocytic cells to clear microbes and damaged cells from an organism. The complex is formed after C5 cleavage by C5 convertase into C5a and C5b. C5b has a transient binding site for C6. Without C6 binding, C5b will irreversibly decay to a state incapable of binding C6. The complex initiates pore formation via the sequential recruitment of homologous proteins: C7, C8, and 12-18 copies of C9, each of which comprises a central MAC-perforin domain flanked by auxiliary domains. Activation of the complement system results in formation of membrane attack complexes (MACs), pores that disrupt lipid bilayers and lyse bacteria and other pathogens.

Properties: Bimolecular complex of Mr = 300,000. C5b grabs the top of C6 like a pair of pincers. The C-terminal region of C6 forms the major interface with C5b. The C5b-C6 interface buries 3100 A2 of solvent accessible surface area.

Gene Ontology: complement activation (GO:0006956)

Components:
1. C5 processed chain (Complement C5, UniProt P01031-PRO_0000005985), 1 copy
2. C5 processed chain (Complement C5, UniProt P01031-PRO_0000005989), 1 copy
3. C6 (Complement component C6, UniProt P13671), 1 copy

Reactome: R-HSA-173711
PDB structures: 4a5w, 4e0s
Evidence: physical interaction evidence used in manual assertion (ECO:0000353)
References: PMID 22832194